Organism: Homo sapiens
Source: CollecTRI2
Regulator class: other regulator or complex
Content: signed links from curated resources and from text mining of abstracts (ExTRI2); counts in brackets are statements of an increase or a decrease

Activated targets (2):
- IL16 (interleukin 16): CytReg (2 up, 0 down); PMID 9990060
- OXTR (oxytocin receptor): TRRUST, NTNU Curated (2 up, 0 down); PMID 10218980

Regulator: GABPB1 (GA binding protein transcription factor subunit beta 1)
